EC 4.2.3.144: geranyllinalool synthase

Reaction catalysed:
- (2E,6E,10E)-geranylgeranyl diphosphate + H2O = (6E,10E)-geranyllinalool + diphosphate
Comments:
- The enzyme is a component of the herbivore-induced indirect defense system.
- The product, (E,E)-geranyllinalool, is a precursor to the volatile compound 4,8,12-trimethyl-1,3,7,11-tridecatetraene (TMTT), which is released by many plants in response to damage.
Class: Lyases (EC 4.-.-.-) > Carbon-oxygen lyases (EC 4.2.-.-) > Acting on phosphates (EC 4.2.3.-)
Rhea reactions: (2E,6E,10E)-geranylgeranyl diphosphate + H2O = (6E,10E)-geranyllinalool + diphosphate (RHEA:38155)
Cofactors recorded on its proteins: Mg(2+) (2), Mn(2+) (1)
Pathways recorded on its proteins:
- Secondary metabolite biosynthesis; terpenoid biosynthesis (2)

Swiss-Prot proteins (2 in 2 organisms):
- Arabidopsis thaliana (Mouse-ear cress): GES (Q93YV0)
- Zea mays (Maize): TPS2 (Q29VN2)
